Pathway figure: Major EDCF-mediated signalling pathways in hypertension and diabetes
Paper: Constrictor prostanoids and uridine adenosine tetraphosphate: vascular mediators and therapeutic targets in hypertension and diabetes. Takayuki Matsumoto, et al. Br J Pharmacol. 2015 Aug;172(16):3980-4001. PMC4543607, F1
Possible Homo sapiens genes, matched automatically to the figure's text: MT-CO1, PGD, PGF, RHO

Caption: Major EDCF-mediated signalling pathways in hypertension and diabetes. When intracellular Ca2+ levels are increased via the activation of GPCR by, for example, ACh, ADP or Ca2+ ionophore (A23187), AA is produced from membrane phospholipids by PLA2. AA is metabolized to endoperoxides [PGG2 and PGH2] through activation of COXs (COX-1 and COX-2). PGH2 is further metabolized into PGD2, PGE2, PGF2α, PGI2 and TxA2 by specific synthases including PGDS, PGES, PGFS, PGIS and TxS. All these prostanoids and endoperoxides can activate TP receptors in vascular SMC leading to contraction via multiple pathways. Although PGI2 usually leads to vasodilatation through activation of the IP receptor/adenylate cyclase (AC)/cAMP pathway, PGI2 responses are impaired in some conditions, including hypertension and diabetes. Instead of abnormalities in the IP receptor/AC/cAMP pathway, other prostanoids such as PGE2, PGF2α and TxA2, and endoperoxides may be increased and then stimulate TP receptors. In hypertensive arteries, mainly PGI2, TxA2 and PGH2 mediate EDCF responses (in red). In addition to these prostanoids, PGE2 and PGF2α can also behave as EDCF in arteries from diabetic subjects (in blue). PGD2 another EDCF has less significant effects compared with other PGs. COX generates ROS. ROS are considered EDCFs themselves as well as enhancers/modulators of EDCF responses, since ROS (1) further activate endothelial and smooth muscle COX and (2) increase production of isoprostanes via AA, leading to TP receptor activation. COX activity is regulated and further enhanced by several amplifier/inducers in hypertension and diabetes. Details are described in the text.
